MNXR123784: reaction in the MetaNetX namespace

Reaction: 4(5)-epoxy-17S-hydroxy-docosahexaenoate (MNXM114395) + H(+) (MNXM1) + H2O (WATER) = resolvin D4 (MNXM80712)
Mass and charge balanced.
Compounds:
- 4(5)-epoxy-17S-hydroxy-docosahexaenoate (MNXM114395; metacycM:CPD66-78), C22H29O4, charge -1, SMILES CC/C=C\C[C@H](O)/C=C/C=C\C/C=C\C=C\C=C\C1OC1CCC(=O)[O-]
- H(+) (MNXM1; mnx:PROTON), H, charge 1, SMILES [H+]
- H2O (WATER; mnx:WATER), H2O, charge 0, SMILES [H]O[H]
- resolvin D4 (MNXM80712; chebi:138649), C22H32O5, charge 0, SMILES CC/C=C\C[C@H](O)/C=C/C=C\C/C=C\C=C\C=C\[C@@H](O)[C@@H](O)CCC(=O)O
EC numbers: 3.3.2

The same reaction in each source database:
- MetaCyc RXN66-519: 4(5)-epoxy-17S-hydroxy-docosahexaenoate + H2O => resolvin D4
- ModelSEED rxn44475: H2O + 4(5)-epoxy-17S-hydroxy-docosahexaenoate = (4S,6E,8E,10Z,13Z,15E,17S,19Z)-4,5,17-trihydroxydocosa-6,8,10,13,15,19-hexaenoate
